A glycan

[Properties]
  Mass: 2728.4 (Cer)
  Composition: (Gal)2 (GalNAc)1 (Glc)1 (Neu5Ac)7 (Cer)1

The glycan described above: (Gal)2 (GalNAc)1 (Glc)1 (Neu5Ac)7 (Cer)1
KEGG glycan G11705

[Cross-references]
  GlyTouCan: G37825FV
  JCGGDB: JCGG-STR015679

[References]
  Saito M et al. A novel heptasialosyl c-series ganglioside in embryonic chicken brain: its structure and stage-specific expression. Biochim Biophys Acta 1571:18-26 (2002) PMID:12031286
